Organism: Campylobacter lari RM2100
EC: 2.6.1.52
Specific function: Catalyzes the reversible conversion of 3-phosphohydroxypyruvate to phosphoserine and of 3-hydroxy-2-oxo-4-phosphonooxybutanoate to phosphohydroxythreonine.
Domains: Aminotran_5 (PF00266)

Reactions:
reaction R04173 (experimental data)
O-Phospho-4-hydroxy-L-threonine + Oxoglutaric acid = 2-Oxo-3-hydroxy-4-phosphobutanoic acid + Glutamic acid (experimental data; R05085)

Associated metabolites:
D-Erythrose

Pathways:
L-serine biosynthesis; Mismatch repair (map03430); pyridoxine 5'-phosphate biosynthesis

Gene Ontology:
Biological process: pyridoxine biosynthetic process; L-serine biosynthetic process
Cellular component: cytoplasm
Molecular function: pyridoxal phosphate binding; O-phospho-L-serine:2-oxoglutarate aminotransferase activity

References:
PMID 18713059

Protein: Phosphoserine aminotransferase (gene SERC, UniProt B9KDM7, HMDBP12820); also called Phosphohydroxythreonine aminotransferase, PSAT